MNXR142282: R07949

Reaction: 2,3,6-Trihydroxypyridine + O2 = CO2 + H(+) + maleamate
Mass and charge balanced.

The same reaction in each source database:
- ModelSEED rxn07739 (R07949): O2 + 2,3,6-Trihydroxypyridine = CO2 + H+ + Maleamate
